Curated chemical-gene interactions, Comparative Toxicogenomics Database
Organism: Homo sapiens

Interactions in context:
- the compound inhibits the reaction [SLC5A5 protein results in increased uptake of perrhenate analog] (PMID 12488351)
- the compound inhibits the reaction [SLC5A5 protein results in increased uptake of Sodium Iodide analog] (PMID 12488351)
- the compound inhibits the reaction [SLC5A5 protein results in increased uptake of Sodium Pertechnetate Tc 99m] (PMID 12488351)

Compound: sodium bromide (MeSH C027938)
